B-AgR (B-cell Antigen Receptor)
Signalling relations curated in SPIKE. Organism: Homo sapiens.

Complex with members: CD79A, CD79B
Interacts with: CD19